# Glutathione S-transferase theta-1 (GSTT1, UniProt P30711)

Organism: Homo sapiens
EC: 2.5.1.18
Copies in the complex: 2

## Function
Conjugation of reduced glutathione to a wide number of exogenous and endogenous hydrophobic electrophiles. Acts on 1,2-epoxy-3-(4-nitrophenoxy)propane, phenethylisothiocyanate 4-nitrobenzyl chloride and 4-nitrophenethyl bromide. Displays glutathione peroxidase activity with cumene hydroperoxide.

## Reactions catalysed
NAPQI + Glutathione => Acetaminophen cystein + Water